# TyrR regulon

Organism: Shewanella putrefaciens CN-32
Source: RegPrecise 3
Regulator type: Transcription factor
Regulation mode: activator
Size: 38 genes in 19 operons
Method: comparative genomics reconstruction; positions are relative to the first gene's start codon

Regulated operons:
Operon liuR-liuA-liuB-liuC-liuD-liuE-liuF-liuG
  Site: ATGGCAATTGGGATTGACAC at -108 (score 4.5)
  liuR (Sputcn32_1720): Predicted transcriptional regulator LiuR of leucine degradation pathway, MerR family
  liuA (Sputcn32_1719): Isovaleryl-CoA dehydrogenase (EC 1.3.99.10)
  liuB (Sputcn32_1718): Methylcrotonyl-CoA carboxylase carboxyl transferase subunit (EC 6.4.1.4)
  liuC (Sputcn32_1717): Methylglutaconyl-CoA hydratase (EC 4.2.1.18)
  liuD (Sputcn32_1716): Methylcrotonyl-CoA carboxylase biotin-containing subunit (EC 6.4.1.4)
  liuE (Sputcn32_1715): Hydroxymethylglutaryl-CoA lyase (EC 4.1.3.4)
  liuF (Sputcn32_1714): Succinyl-CoA:3-ketoacid-coenzyme A transferase subunit A (EC 2.8.3.5)
  liuG (Sputcn32_1713): Succinyl-CoA:3-ketoacid-coenzyme A transferase subunit B (EC 2.8.3.5)
Operon emrD
  Sites: ATATCAAGTATTTTATCCAC at -257 (score 3.7); GCGTAAGTTTAACTTTACAA at -114 (score 4.6)
  emrD (Sputcn32_2030): multidrug resistance protein D
Operon prlC
  Site: ATGTAAATATTAATTGAGAA at -189 (score 4.4)
  prlC (Sputcn32_0087): Oligopeptidase A (EC 3.4.24.70)
Operon pepD
  Site: CTGGCAACTTTGGCTGCCAG at -108 (score 3.9)
  pepD (Sputcn32_0954): Aminoacyl-histidine dipeptidase (Peptidase D) (EC 3.4.13.3)
Operon hmgC-hmgB
  Sites: ATGTAACCGTATCGTTCCAC at -352 (score 3.9); ACGTAATGATTAGTTTACGA at -268 (score 4)
  hmgC (Sputcn32_1389): Fumarylacetoacetase (EC 3.7.1.2)
  hmgB (Sputcn32_1390): Maleylacetoacetate isomerase (EC 5.2.1.2)
Operon tyrR
  Site: CTGTAAACTTGACTTGCCAC at -188 (score 4.8)
  tyrR (Sputcn32_1388): Transcriptional regulator of aromatic amino acid biosynthesis
Operon brnQ
  Site: GTGTAAACATAGATTTGCAC at -107 (score 5.1)
  brnQ (Sputcn32_0889): Branched-chain amino acid transport system carrier protein
Operon SO1117
  Site: CTGGCAGCCAAAGTTGCCAG at -116 (score 3.9)
  SO1117 (Sputcn32_0955): peptidase M17, leucyl aminopeptidase
Operon putA
  Site: TTGTCAATTAAGCGTTACAT at -194 (score 4.8)
  putA (Sputcn32_3099): Proline dehydrogenase (EC 1.5.99.8) (Proline oxidase) / Delta-1-pyrroline-5-carboxylate dehydrogenase (EC 1.5.1.12)
Operon aroA
  Sites: TTGGCAAAAAAGCCTGCCAA at -299 (score 4); TTGTAATCTTAACTTGACGC at -102 (score 4.5)
  aroA (Sputcn32_2044): 5-Enolpyruvylshikimate-3-phosphate synthase (EC 2.5.1.19)
Operon tdo-kyn
  Site: GTGTAAATAAAAAGTGGCAT at -179 (score 4.5)
  tdo (Sputcn32_0406): tryptophan 2,3-dioxygenase
  kyn (Sputcn32_0407): kynureninase (tryptophan degradation)
Operon mdeA
  Site: ATGTAACAAGTTAATTACAC at -210 (score 4.1)
  mdeA (Sputcn32_1507): Methionine gamma-lyase (EC 4.4.1.11)
Operon pep3
  Site: ATGTTAAGTTTATTTGCCTT at -276 (score 3.6)
  pep3 (Sputcn32_0791): peptidase, M13 family
Operon aceB-aceA
  Site: GTGTAATTATAAATTTACGT at -304 (score 4.7)
  aceB (Sputcn32_1238): Malate synthase (EC 2.3.3.9)
  aceA (Sputcn32_1239): Isocitrate lyase (EC 4.1.3.1)
Operon ivdA-ivdB-ivdC-ivdD-ivdE-ivdF-ivdG
  Site: CTGTAAATCCTTACTGACAA at -167 (score 4.3)
  ivdA (Sputcn32_1397): 3-ketoacyl-CoA thiolase [isoleucine degradation] (EC 2.3.1.16)
  ivdB (Sputcn32_1398): Methylmalonate-semialdehyde dehydrogenase (EC 1.2.1.27)
  ivdC (Sputcn32_1399): Branched-chain acyl-CoA dehydrogenase (EC 1.3.99.12)
  ivdD (Sputcn32_1400): Enoyl-CoA hydratase [valine degradation] (EC 4.2.1.17) / Enoyl-CoA hydratase [isoleucine degradation] (EC 4.2.1.17)
  ivdE (Sputcn32_1401): 3-hydroxyisobutyryl-CoA hydrolase (EC 3.1.2.4)
  ivdF (Sputcn32_1402): 3-hydroxyisobutyrate dehydrogenase (EC 1.1.1.31)
  ivdG (Sputcn32_1403): 3-hydroxyacyl-CoA dehydrogenase [isoleucine degradation] (EC 1.1.1.35)
Operon phhA-phhB
  Site: TTGTAATATTTGCTTTACGT at -122 (score 4.4)
  phhA (Sputcn32_1386): Phenylalanine-4-hydroxylase (EC 1.14.16.1)
  phhB (Sputcn32_1387): Pterin-4-alpha-carbinolamine dehydratase (EC 4.2.1.96)
Operon ldh
  Site: GTGGAAAGCTAAATTGCCAC at -155 (score 5.2)
  ldh (Sputcn32_2238): Leucine dehydrogenase (EC 1.4.1.9)
Operon bkdA1-bkdA2-bkdB
  Site: TTGTAAAGCAATATATACAT at -160 (score 4.9)
  bkdA1 (Sputcn32_1885): Branched-chain alpha-keto acid dehydrogenase, E1 component, alpha subunit (EC 1.2.4.4)
  bkdA2 (Sputcn32_1886): Branched-chain alpha-keto acid dehydrogenase, E1 component, beta subunit (EC 1.2.4.4)
  bkdB (Sputcn32_1887): Dihydrolipoamide acyltransferase component of branched-chain alpha-keto acid dehydrogenase complex (EC 2.3.1.168)
Operon tyrB
  Site: TTGGCAGGCTTTTTTGCCAA at -156 (score 4)
  tyrB (Sputcn32_2045): Tyrosine aminotransferase (EC 2.6.1.42)

Biological process: Amino acid utilization
Effector: Tyrosine; Phenylalanine
Regulator family: TyrR
Regulator locus tag: Sputcn32_1388
Regulog: TyrR - Shewanellaceae
